Mir543 (MGI:MGI:3619432)
Organism: Mus musculus
Type: Gene Ontology causal activity model

Annotated activities:
- Mir543 acts causally upstream of or within cellular response to phenylalanine [PMID 26822703]